EC 1.1.1.439: 17-dehydrostemmadenine reductase (BRENDA)
Reaction: stemmadenine + NADP+ = 17-dehydrostemmadenine + NADPH + H+
Class: Oxidoreductases > Acting on the CH-OH group of donors > With NAD+ or NADP+ as acceptor
Synonyms: Redox2

Protein in Catharanthus roseus: Redox2 (A0A2P1GIY9) [Qu 2018]
Natural substrates and products in Catharanthus roseus: 15alpha-stemmadenine + NADP+ -> 17-dehydrostemmadenine + NADPH + 2 H+ [Qu 2018]
Substrates and products in Catharanthus roseus: (19E)-geissoschizine + NADPH + H+ -> (16R,19E)-isositsirikine + NADP+ [Qu 2018]; the enzyme is unable to convert the 16S and 16R epimers of DHS to any other MIAs [Qu 2018]
Cofactors in Catharanthus roseus: NADPH (dependent on) [Qu 2018]
Cloning in Catharanthus roseus: expressed in Saccharomyces cerevisiae [Qu 2018]
Names used in Catharanthus roseus: Redox2 [Qu 2018]

References:
[Qu 2018] Qu, Y.; Easson, M.; Simionescu, R.; Hajicek, J.; Thamm, A.; Salim, V.; De Luca, V. Solution of the multistep pathway for assembly of corynanthean, strychnos, iboga, and aspidosperma monoterpenoid indole alkaloids from 19E-geissoschizine (2018), Proc. Natl. Acad. Sci. USA, 115, 3180-3185.